Dcdc2-Dvl2 complex
Mus musculus, CORUM

Functions: Wnt signaling pathway
Cell line: NIH 3T3 cells
Purification: coimmunoprecipitation
Reference: PMID 25557784

Subunits (2):
- Dcdc2a (doublecortin domain containing 2a): Doublecortin domain-containing protein 2
- Dvl2 (dishevelled segment polarity protein 2): Segment polarity protein dishevelled homolog DVL-2
